Kinase or kinase group: CK2 group
Species: Bos taurus
Database: Phospho.ELM

Substrates and sites (10):
- CLTB (clathrin light chain B): S11 MADDFGFFSSSESGAPEAAEE; S13 DDFGFFSSSESGAPEAAEEDP; PMID 3128543
- CSN1S1 (casein alpha s1): S61 KVNELSKDIGSESTEDQAMED; S63 NELSKDIGSESTEDQAMEDIK; T64 ELSKDIGSESTEDQAMEDIKQ; PMID 6814825
- CSN1S2 (casein alpha-S2): S144 ITPTLNREQLSTSEENSKKTV; T145 TPTLNREQLSTSEENSKKTVD; S146 PTLNREQLSTSEENSKKTVDM; PMID 6814825
- CSN2 (casein beta): T56 EKFQSEEQQQTEDELQDKIHP; PMID 6814825
- GAP43 (growth associated protein 43): S206 TAQPPTETAESSQAEEKIEAV; S207 AQPPTETAESSQAEEKIEAVD; PMID 1828073
- GMFB (glia maturation factor beta): S53 VVLDEELEGISPDELKDELPE; PMID 7598724
- HMGN1 (high mobility group nucleosome binding domain 1): S90 GETKNEESPASDEAEEKEAKS; S100 SDEAEEKEAKSD; PMID 3857229
- PPP1R1B (protein phosphatase 1 regulatory inhibitor subunit 1B): S42 RPTPAMLFRLSEHSSPEEEAS; S45 PAMLFRLSEHSSPEEEASPHQ; S102 SISNLGENQASEEEDELGELR; PMID 1956339, 2557337
- PRKAR2A (protein kinase cAMP-dependent type II regulatory subunit alpha): S75 AGLVADAVADSESEDEEDLDV; S77 LVADAVADSESEDEEDLDVPI; PMID 6293815
- PTMA (prothymosin alpha): T8 MSDAAVDTSSEITTKDLK; T13 DAAVDTSSEITTKDLKEKKEV; T14 AAVDTSSEITTKDLKEKKEVV; PMID 1426245
